L-glutamate biosynthesis via GLT pathway: steps and enzymes across species

Class: Amino-acid biosynthesis. Curated in 20 organisms.

Sub-pathway: L-glutamate from 2-oxoglutarate and L-glutamine (NAD(+) route)
Step 1 of 1:
- Glutamate synthase 1 [NADH], chloroplastic (EC 1.4.1.14), 2 proteins: 2 L-glutamate + NAD(+) = L-glutamine + 2-oxoglutarate + NADH + H(+)
- Glutamate synthase [NADH] (EC 1.4.1.14), 2 proteins: 2 L-glutamate + NAD(+) = L-glutamine + 2-oxoglutarate + NADH + H(+)
- Glutamate synthase [NADH], amyloplastic (EC 1.4.1.14), 1 protein: 2 L-glutamate + NAD(+) = L-glutamine + 2-oxoglutarate + NADH + H(+)
- Glutamate synthase 2 [NADH], chloroplastic (EC 1.4.1.14), 1 protein: 2 L-glutamate + NAD(+) = L-glutamine + 2-oxoglutarate + NADH + H(+)

Sub-pathway: L-glutamate from 2-oxoglutarate and L-glutamine (NADP(+) route)
Step 1 of 1:
- Glutamate synthase [NADPH] small chain (EC 1.4.1.13), 6 proteins: 2 L-glutamate + NADP(+) = L-glutamine + 2-oxoglutarate + NADPH + H(+)
- Glutamate synthase [NADPH] large chain (EC 1.4.1.13), 5 proteins: 2 L-glutamate + NADP(+) = L-glutamine + 2-oxoglutarate + NADPH + H(+)
- Putative glutamate synthase [NADPH] small chain (EC 1.4.1.13), 1 protein: 2 L-glutamate + NADP(+) = L-glutamine + 2-oxoglutarate + NADPH + H(+)

Sub-pathway: L-glutamate from 2-oxoglutarate and L-glutamine (ferredoxin route)
Step 1 of 1:
- Ferredoxin-dependent glutamate synthase (EC 1.4.7.1), 5 proteins: 2 oxidized [2Fe-2S]-[ferredoxin] + 2 L-glutamate = L-glutamine + 2 reduced [2Fe-2S]-[ferredoxin] + 2-oxoglutarate + 2 H(+)
- Ferredoxin-dependent glutamate synthase, chloroplastic (EC 1.4.7.1), 3 proteins: 2 oxidized [2Fe-2S]-[ferredoxin] + 2 L-glutamate = L-glutamine + 2 reduced [2Fe-2S]-[ferredoxin] + 2-oxoglutarate + 2 H(+)
- Ferredoxin-dependent glutamate synthase 1, chloroplastic/mitochondrial (EC 1.4.7.1), 1 protein: 2 oxidized [2Fe-2S]-[ferredoxin] + 2 L-glutamate = L-glutamine + 2 reduced [2Fe-2S]-[ferredoxin] + 2-oxoglutarate + 2 H(+)
- Ferredoxin-dependent glutamate synthase 2, chloroplastic (EC 1.4.7.1), 1 protein: 2 oxidized [2Fe-2S]-[ferredoxin] + 2 L-glutamate = L-glutamine + 2 reduced [2Fe-2S]-[ferredoxin] + 2-oxoglutarate + 2 H(+)
- Ferredoxin-dependent glutamate synthase 1 (EC 1.4.7.1), 1 protein: 2 oxidized [2Fe-2S]-[ferredoxin] + 2 L-glutamate = L-glutamine + 2 reduced [2Fe-2S]-[ferredoxin] + 2-oxoglutarate + 2 H(+)
- Ferredoxin-dependent glutamate synthase 2 (EC 1.4.7.1), 1 protein: 2 oxidized [2Fe-2S]-[ferredoxin] + 2 L-glutamate = L-glutamine + 2 reduced [2Fe-2S]-[ferredoxin] + 2-oxoglutarate + 2 H(+)
